Enzyme: 4-hydroxybutyrate---CoA ligase (AMP-forming)
EC 6.2.1.40
Class: Ligases > Forming carbon-sulfur bonds > Acid-thiol ligases
Systematic name: 4-hydroxybutanoate:CoA ligase (AMP-forming)
Also called: 4-hydroxybutyrate-CoA synthetase (ambiguous); 4-hydroxybutyrate:CoA ligase (ambiguous); hbs (gene name); 4-hydroxybutyrate---CoA ligase

[Reaction]
ATP + 4-hydroxybutanoate + CoA = AMP + diphosphate + 4-hydroxybutanoyl-CoA

[Reactions in KEGG]
4-Hydroxybutanoic acid + ATP + CoA <=> 4-Hydroxybutyryl-CoA + AMP + Diphosphate (R09279)

[Substrates]
ATP; 4-hydroxybutanoate; CoA

[Products]
AMP; diphosphate; 4-hydroxybutanoyl-CoA

[Pathways]
Carbon fixation pathways in prokaryotes (map00720)
Metabolic pathways (map01100)
Microbial metabolism in diverse environments (map01120)

[Comment]
Isolated from the archaeon Metallosphaera sedula. Involved in the 3-hydroxypropanoate/4-hydroxybutanoate cycle. cf. EC 6.2.1.56, 4-hydroxybutyrate---CoA ligase (ADP-forming).

[Orthologs]
4-hydroxybutyrate---CoA ligase (AMP-forming) (K25774)
4-hydroxybutyrate---CoA ligase (AMP-forming) (K18861)
4-hydroxybutyrate---CoA ligase (AMP-forming) (4hbl, K14467)
4-hydroxybutyrate---CoA ligase (AMP-forming) (K14466)

[History]
EC 6.2.1.40 created 2014, modified 2019

[References]
Ramos-Vera WH et al. Identification of missing genes and enzymes for autotrophic carbon fixation in crenarchaeota. J Bacteriol 193:1201-11 (2011) PMID:21169482
Hawkins AS et al. Role of 4-hydroxybutyrate-CoA synthetase in the CO2 fixation cycle in thermoacidophilic archaea. J Biol Chem 288:4012-22 (2013) PMID:23258541
